EC 3.2.2.17: deoxyribodipyrimidine endonucleosidase (BRENDA) (part 2 of 2)
Reaction: thymidine-dimer-containing DNA + H2O = thymidine-dimer-containing DNA with apyrimidinic site

Protein in Tequatrovirus T4 T4denV+: T4denV+ [McMillan 1981]
Natural substrates and products in Tequatrovirus T4 T4denV+: only nicking of UV-irradiated DNA, creating phospho diester bond breaks 5' with respect to pyrimidine dimers, protein containing the glycosylase activity also contains the apyrimidinic endonuclease activity, multifunctional enzyme, 2 distinct domains in a single enzyme molecule possess both pyrimidine dimer-DNA glycosylase, and AP endonuclease activity, first the glycosylase cleaves glycosylic bond of one of the pyrimidine residues of a dimer to yield an AP site, then AP endonuclease hydrolyzes the phospho diester bond near the AP site, prefers duplex DNA to single-stranded [McMillan 1981]

Protein in Tequatrovirus T4 T4denV1: T4denV1 [Seawell 1980]

References:
[McMillan 1981] McMillan, S.; Edenberg, H.J.; Radany, E.H.; Friedberg, R.C.; Friedberg, E.C. denV gene of bacteriophage T4 codes for both pyrimidine dimer-DNA glycosylase and apyrimidinic endonuclease activities (1981), J. Virol., 40, 211-223.
[Seawell 1980] Seawell, P.C.; Smith, C.A.; Ganesan, A.K. DenV gene of bacteriophage T4 determines a DNA glycosylase specific for pyrimidine dimers in DNA (1980), J. Virol., 35, 790-797.